# Thymopentin (USAN/INN)
KEGG drug D06117

## Properties
- Formula: C30H49N9O9
- Exact mass: 679.3653
- Mol weight: 679.77

## Efficacy
- Immunostimulant

## Classification
- Anatomical Therapeutic Chemical (ATC) classification > L ANTINEOPLASTIC AND IMMUNOMODULATING AGENTS > L03 IMMUNOSTIMULANTS > L03A IMMUNOSTIMULANTS > L03AX Other immunostimulants > L03AX09 Thymopentin

## Comment
- ATC code: L03AX09

## Cross-references
- CAS: 69558-55-0
- PubChem: 47207775
- LigandBox: D06117
- NIKKAJI: J128.629C
